Hierarchy: ICD-10 International Classification of Diseases (part 10 of 14)
KEGG BRITE hierarchy br08410

19. Injury, poisoning and certain other consequences of external causes (S00-T98)
    S65.1  Injury of radial artery at wrist and hand level
    S65.2  Injury of superficial palmar arch
    S65.3  Injury of deep palmar arch
    S65.4  Injury of blood vessel(s) of thumb
    S65.5  Injury of blood vessel(s) of other finger
    S65.7  Injury of multiple blood vessels at wrist and hand level
    S65.8  Injury of other blood vessels at wrist and hand level
    S65.9  Injury of unspecified blood vessel at wrist and hand level
  S66  Injury of muscle and tendon at wrist and hand level
    S66.0  Injury of long flexor muscle and tendon of thumb at wrist and hand level
    S66.1  Injury of flexor muscle and tendon of other finger at wrist and hand level
    S66.2  Injury of extensor muscle and tendon of thumb at wrist and hand level
    S66.3  Injury of extensor muscle and tendon of other finger at wrist and hand level
    S66.4  Injury of intrinsic muscle and tendon of thumb at wrist and hand level
    S66.5  Injury of intrinsic muscle and tendon of other finger at wrist and hand level
    S66.6  Injury of multiple flexor muscles and tendons at wrist and hand level
    S66.7  Injury of multiple extensor muscles and tendons at wrist and hand level
    S66.8  Injury of other muscles and tendons at wrist and hand level
    S66.9  Injury of unspecified muscle and tendon at wrist and hand level
  S67  Crushing injury of wrist and hand
    S67.0  Crushing injury of thumb and other finger(s)
    S67.8  Crushing injury of other and unspecified parts of wrist and hand
  S68  Traumatic amputation of wrist and hand
    S68.0  Traumatic amputation of thumb (complete)(partial)
    S68.1  Traumatic amputation of other single finger (complete)(partial)
    S68.2  Traumatic amputation of two or more fingers alone (complete)(partial)
    S68.3  Combined traumatic amputation of (part of) finger(s) with other parts of wrist and hand
    S68.4  Traumatic amputation of hand at wrist level
    S68.8  Traumatic amputation of other parts of wrist and hand
    S68.9  Traumatic amputation of wrist and hand, level unspecified
  S69  Other and unspecified injuries of wrist and hand
    S69.7  Multiple injuries of wrist and hand
    S69.8  Other specified injuries of wrist and hand
    S69.9  Unspecified injury of wrist and hand
S70-S79  Injuries to the hip and thigh
  S70  Superficial injury of hip and thigh
    S70.0  Contusion of hip
    S70.1  Contusion of thigh
    S70.7  Multiple superficial injuries of hip and thigh
    S70.8  Other superficial injuries of hip and thigh
    S70.9  Superficial injury of hip and thigh, unspecified
  S71  Open wound of hip and thigh
    S71.0  Open wound of hip
    S71.1  Open wound of thigh
    S71.7  Multiple open wounds of hip and thigh
    S71.8  Open wound of other and unspecified parts of pelvic girdle
  S72  Fracture of femur
    S72.0  Fracture of neck of femur
    S72.1  Pertrochanteric fracture
    S72.2  Subtrochanteric fracture
    S72.3  Fracture of shaft of femur
    S72.4  Fracture of lower end of femur
    S72.7  Multiple fractures of femur
    S72.8  Fractures of other parts of femur
    S72.9  Fracture of femur, part unspecified
  S73  Dislocation, sprain and strain of joint and ligaments of hip
    S73.0  Dislocation of hip
    S73.1  Sprain and strain of hip
  S74  Injury of nerves at hip and thigh level
    S74.0  Injury of sciatic nerve at hip and thigh level
    S74.1  Injury of femoral nerve at hip and thigh level
    S74.2  Injury of cutaneous sensory nerve at hip and thigh level
    S74.7  Injury of multiple nerves at hip and thigh level
    S74.8  Injury of other nerves at hip and thigh level
    S74.9  Injury of unspecified nerve at hip and thigh level
  S75  Injury of blood vessels at hip and thigh level
    S75.0  Injury of femoral artery
    S75.1  Injury of femoral vein at hip and thigh level
    S75.2  Injury of greater saphenous vein at hip and thigh level
    S75.7  Injury of multiple blood vessels at hip and thigh level
    S75.8  Injury of other blood vessels at hip and thigh level
    S75.9  Injury of unspecified blood vessel at hip and thigh level
  S76  Injury of muscle and tendon at hip and thigh level
    S76.0  Injury of muscle and tendon of hip
    S76.1  Injury of quadriceps muscle and tendon
    S76.2  Injury of adductor muscle and tendon of thigh
    S76.3  Injury of muscle and tendon of the posterior muscle group at thigh level
    S76.4  Injury of other and unspecified muscles and tendons at thigh level
    S76.7  Injury of multiple muscles and tendons at hip and thigh level
  S77  Crushing injury of hip and thigh
    S77.0  Crushing injury of hip
    S77.1  Crushing injury of thigh
    S77.2  Crushing injury of hip with thigh
  S78  Traumatic amputation of hip and thigh
    S78.0  Traumatic amputation at hip joint
    S78.1  Traumatic amputation at level between hip and knee
    S78.9  Traumatic amputation of hip and thigh, level unspecified
  S79  Other and specified injuries of hip and thigh
    S79.7  Multiple injuries of hip and thigh
    S79.8  Other specified injuries of hip and thigh
    S79.9  Unspecified injury of hip and thigh
S80-S89  Injuries to the knee and lower leg
  S80  Superficial injury of lower leg
    S80.0  Contusion of knee
    S80.1  Contusion of other and unspecified parts of lower leg
    S80.7  Multiple superficial injuries of lower leg
    S80.8  Other superficial injuries of lower leg
    S80.9  Superficial injury of lower leg, unspecified
  S81  Open wound of lower leg
    S81.0  Open wound of knee
    S81.7  Multiple open wounds of lower leg
    S81.8  Open wound of other parts of lower leg
    S81.9  Open wound of lower leg, part unspecified
  S82  Fracture of lower leg, including ankle
    S82.0  Fracture of patella
    S82.1  Fracture of upper end of tibia
    S82.2  Fracture of shaft of tibia
    S82.3  Fracture of lower end of tibia
    S82.4  Fracture of fibula alone
    S82.5  Fracture of medial malleolus
    S82.6  Fracture of lateral malleolus
    S82.7  Multiple fractures of lower leg
    S82.8  Fractures of other parts of lower leg
    S82.9  Fracture of lower leg, part unspecified
  S83  Dislocation, sprain and strain of joints and ligaments of knee
    S83.0  Dislocation of patella
    S83.1  Dislocation of knee
    S83.2  Tear of meniscus, current
    S83.3  Tear of articular cartilage of knee, current
    S83.4  Sprain and strain involving (fibular)(tibial) collateral ligament of knee
    S83.5  Sprain and strain involving (anterior)(posterior) cruciate ligament of knee
    S83.6  Sprain and strain of other and unspecified parts of knee
    S83.7  Injury to multiple structures of knee
  S84  Injury of nerves at lower leg level
    S84.0  Injury of tibial nerve at lower leg level
    S84.1  Injury of peroneal nerve at lower leg level
    S84.2  Injury of cutaneous sensory nerve at lower leg level
    S84.7  Injury of multiple nerves at lower leg level
    S84.8  Injury of other nerves at lower leg level
    S84.9  Injury of unspecified nerve at lower leg level
  S85  Injury of blood vessels at lower leg level
    S85.0  Injury of popliteal artery
    S85.1  Injury of (anterior)(posterior) tibial artery
    S85.2  Injury of peroneal artery
    S85.3  Injury of greater saphenous vein at lower leg level
    S85.4  Injury of lesser saphenous vein at lower leg level
    S85.5  Injury of popliteal vein
    S85.7  Injury of multiple blood vessels at lower leg level
    S85.8  Injury of other blood vessels at lower leg level
    S85.9  Injury of unspecified blood vessel at lower leg level
  S86  Injury of muscle and tendon at lower leg level
    S86.0  Injury of Achilles tendon
    S86.1  Injury of other muscle(s) and tendon(s) of posterior muscle group at lower leg level
    S86.2  Injury of muscle(s) and tendon(s) of anterior muscle group at lower leg level
    S86.3  Injury of muscle(s) and tendon(s) of peroneal muscle group at lower leg level
    S86.7  Injury of multiple muscles and tendons at lower leg level
    S86.8  Injury of other muscles and tendons at lower leg level
    S86.9  Injury of unspecified muscle and tendon at lower leg level
  S87  Crushing injury of lower leg
    S87.0  Crushing injury of knee
    S87.8  Crushing injury of other and unspecified parts of lower leg
  S88  Traumatic amputation of lower leg
    S88.0  Traumatic amputation at knee level
    S88.1  Traumatic amputation at level between knee and ankle
    S88.9  Traumatic amputation of lower leg, level unspecified
  S89  Other and unspecified injuries of lower leg
    S89.7  Multiple injuries of lower leg
    S89.8  Other specified injuries of lower leg
    S89.9  Unspecified injury of lower leg
S90-S99  Injuries to the ankle and foot
  S90  Superficial injury of ankle and foot
    S90.0  Contusion of ankle
    S90.1  Contusion of toe(s) without damage to nail
    S90.2  Contusion of toe(s) with damage to nail
    S90.3  Contusion of other and unspecified parts of foot
    S90.7  Multiple superficial injuries of ankle and foot
    S90.8  Other superficial injuries of ankle and foot
    S90.9  Superficial injury of ankle and foot, unspecified
  S91  Open wound of ankle and foot
    S91.0  Open wound of ankle
    S91.1  Open wound of toe(s) without damage to nail
    S91.2  Open wound of toe(s) with damage to nail
    S91.3  Open wound of other parts of foot
    S91.7  Multiple open wounds of ankle and foot
  S92  Fracture of foot, except ankle
    S92.0  Fracture of calcaneus
    S92.1  Fracture of talus
    S92.2  Fracture of other tarsal bone(s)
    S92.3  Fracture of metatarsal bone
    S92.4  Fracture of great toe
    S92.5  Fracture of other toe
    S92.7  Multiple fractures of foot
    S92.9  Fracture of foot, unspecified
  S93  Dislocation, sprain and strain of joints and ligaments at ankle and foot level
    S93.0  Dislocation of ankle joint
    S93.1  Dislocation of toe(s)
    S93.2  Rupture of ligaments at ankle and foot level
    S93.3  Dislocation of other and unspecified parts of foot
    S93.4  Sprain and strain of ankle
    S93.5  Sprain and strain of toe(s)
    S93.6  Sprain and strain of other and unspecified parts of foot
  S94  Injury of nerves at ankle and foot level
    S94.0  Injury of lateral plantar nerve
    S94.1  Injury of medial plantar nerve
    S94.2  Injury of deep peroneal nerve at ankle and foot level
    S94.3  Injury of cutaneous sensory nerve at ankle and foot level
    S94.7  Injury of multiple nerves at ankle and foot level
    S94.8  Injury of other nerves at ankle and foot level
    S94.9  Injury of unspecified nerve at ankle and foot level
  S95  Injury of blood vessels at ankle and foot level
    S95.0  Injury of dorsal artery of foot
    S95.1  Injury of plantar artery of foot
    S95.2  Injury of dorsal vein of foot
    S95.7  Injury of multiple blood vessels at ankle and foot level
    S95.8  Injury of other blood vessels at ankle and foot level
    S95.9  Injury of unspecified blood vessel at ankle and foot level
  S96  Injury of muscle and tendon at ankle and foot level
    S96.0  Injury of muscle and tendon of long flexor muscle of toe at ankle and foot level
    S96.1  Injury of muscle and tendon of long extensor muscle of toe at ankle and foot level
    S96.2  Injury of intrinsic muscle and tendon at ankle and foot level
    S96.7  Injury of multiple muscles and tendons at ankle and foot level
    S96.8  Injury of other muscles and tendons at ankle and foot level
    S96.9  Injury of unspecified muscle and tendon at ankle and foot level
  S97  Crushing injury of ankle and foot
    S97.0  Crushing injury of ankle
    S97.1  Crushing injury of toe(s)
    S97.8  Crushing injury of other parts of ankle and foot
  S98  Traumatic amputation of ankle and foot
    S98.0  Traumatic amputation of foot at ankle level
    S98.1  Traumatic amputation of one toe
    S98.2  Traumatic amputation of two or more toes
    S98.3  Traumatic amputation of other parts of foot
    S98.4  Traumatic amputation of foot, level unspecified
  S99  Other and unspecified injuries of ankle and foot
    S99.7  Multiple injuries of ankle and foot
    S99.8  Other specified injuries of ankle and foot
    S99.9  Unspecified injury of ankle and foot
T00-T07  Injuries involving multiple body regions
  T00  Superficial injuries involving multiple body regions
    T00.0  Superficial injuries involving head with neck
    T00.1  Superficial injuries involving thorax with abdomen, lower back and pelvis
    T00.2  Superficial injuries involving multiple regions of upper limb(s)
    T00.3  Superficial injuries involving multiple regions of lower limb(s)
    T00.6  Superficial injuries involving multiple regions of upper limb(s) with lower limb(s)
    T00.8  Superficial injuries involving other combinations of body regions
    T00.9  Multiple superficial injuries, unspecified
  T01  Open wounds involving multiple body regions
    T01.0  Open wounds involving head with neck
    T01.1  Open wounds involving thorax with abdomen, lower back and pelvis
    T01.2  Open wounds involving multiple regions of upper limb(s)
    T01.3  Open wounds involving multiple regions of lower limb(s)
    T01.6  Open wounds involving multiple regions of upper limb(s) with lower limb(s)
    T01.8  Open wounds involving other combinations of body regions
    T01.9  Multiple open wounds, unspecified
  T02  Fractures involving multiple body regions
    T02.0  Fractures involving head with neck
    T02.1  Fractures involving thorax with lower back and pelvis
    T02.2  Fractures involving multiple regions of one upper limb
    T02.3  Fractures involving multiple regions of one lower limb
    T02.4  Fractures involving multiple regions of both upper limbs
    T02.5  Fractures involving multiple regions of both lower limbs
    T02.6  Fractures involving multiple regions of upper limb(s) with lower limb(s)
    T02.7  Fractures involving thorax with lower back and pelvis with limb(s)
    T02.8  Fractures involving other combinations of body regions
    T02.9  Multiple fractures, unspecified
  T03  Dislocations, sprains and strains involving multiple body regions
    T03.0  Dislocations, sprains and strains involving head with neck
    T03.1  Dislocations, sprains and strains involving thorax with lower back and pelvis
    T03.2  Dislocations, sprains and strains involving multiple regions of upper limb(s)
    T03.3  Dislocations, sprains and strains involving multiple regions of lower limb(s)
    T03.4  Dislocations, sprains and strains involving multiple regions of upper limb(s) with lower limb(s)
    T03.8  Dislocations, sprains and strains involving other combinations of body regions
    T03.9  Multiple dislocations, sprains and strains, unspecified
  T04  Crushing injuries involving multiple body regions
    T04.0  Crushing injuries involving head with neck
    T04.1  Crushing injuries involving thorax with abdomen, lower back and pelvis
    T04.2  Crushing injuries involving multiple regions of upper limb(s)
    T04.3  Crushing injuries involving multiple regions of lower limb(s)
    T04.4  Crushing injuries involving multiple regions of upper limb(s) with lower limb(s)
    T04.7  Crushing injuries of thorax with abdomen, lower back and pelvis with limb(s)
    T04.8  Crushing injuries involving other combinations of body regions
    T04.9  Multiple crushing injuries, unspecified
  T05  Traumatic amputations involving multiple body regions
    T05.0  Traumatic amputation of both hands
    T05.1  Traumatic amputation of one hand and other arm [any level, except hand]
    T05.2  Traumatic amputation of both arms [any level]
    T05.3  Traumatic amputation of both feet
    T05.4  Traumatic amputation of one foot and other leg [any level, except foot]
    T05.5  Traumatic amputation of both legs [any level]
    T05.6  Traumatic amputation of upper and lower limbs, any combination [any level]
    T05.8  Traumatic amputations involving other combinations of body regions
    T05.9  Multiple traumatic amputations, unspecified
  T06  Other injuries involving multiple body regions, not elsewhere classified
    T06.0  Injuries of brain and cranial nerves with injuries of nerves and spinal cord at neck level
    T06.1  Injuries of nerves and spinal cord involving other multiple body regions
    T06.2  Injuries of nerves involving multiple body regions
    T06.3  Injuries of blood vessels involving multiple body regions
    T06.4  Injuries of muscles and tendons involving multiple body regions
    T06.5  Injuries of intrathoracic organs with intra-abdominal and pelvic organs
    T06.8  Other specified injuries involving multiple body regions
  T07  Unspecified multiple injuries
T08-T14  Injuries to unspecified part of trunk, limb or body region
  T08  Fracture of spine, level unspecified
  T09  Other injuries of spine and trunk, level unspecified
    T09.0  Superficial injury of trunk, level unspecified
    T09.1  Open wound of trunk, level unspecified
    T09.2  Dislocation, sprain and strain of unspecified joint and ligament of trunk
    T09.3  Injury of spinal cord, level unspecified
    T09.4  Injury of unspecified nerve, spinal nerve root and plexus of trunk
    T09.5  Injury of unspecified muscle and tendon of trunk
    T09.6  Traumatic amputation of trunk, level unspecified
    T09.8  Other specified injuries of trunk, level unspecified
    T09.9  Unspecified injury of trunk, level unspecified
  T10  Fracture of upper limb, level unspecified
  T11  Other injuries of upper limb, level unspecified
    T11.0  Superficial injury of upper limb, level unspecified
    T11.1  Open wound of upper limb, level unspecified
    T11.2  Dislocation, sprain and strain of unspecified joint and ligament of upper limb, level unspecified
    T11.3  Injury of unspecified nerve of upper limb, level unspecified
    T11.4  Injury of unspecified blood vessel of upper limb, level unspecified
    T11.5  Injury of unspecified muscle and tendon of upper limb, level unspecified
    T11.6  Traumatic amputation of upper limb, level unspecified
    T11.8  Other specified injuries of upper limb, level unspecified
    T11.9  Unspecified injury of upper limb, level unspecified
  T12  Fracture of lower limb, level unspecified
  T13  Other injuries of lower limb, level unspecified
    T13.0  Superficial injury of lower limb, level unspecified
    T13.1  Open wound of lower limb, level unspecified
    T13.2  Dislocation, sprain and strain of unspecified joint and ligament of lower limb, level unspecified
    T13.3  Injury of unspecified nerve of lower limb, level unspecified
    T13.4  Injury of unspecified blood vessel of lower limb, level unspecified
    T13.5  Injury of unspecified muscle and tendon of lower limb, level unspecified
    T13.6  Traumatic amputation of lower limb, level unspecified
    T13.8  Other specified injuries of lower limb, level unspecified
    T13.9  Unspecified injury of lower limb, level unspecified
  T14  Injury of unspecified body region
    T14.0  Superficial injury of unspecified body region
    T14.1  Open wound of unspecified body region
    T14.2  Fracture of unspecified body region
    T14.3  Dislocation, sprain and strain of unspecified body region
    T14.4  Injury of nerve(s) of unspecified body region
    T14.5  Injury of blood vessel(s) of unspecified body region
    T14.6  Injury of muscles and tendons of unspecified body region
    T14.7  Crushing injury and traumatic amputation of unspecified body region
    T14.8  Other injuries of unspecified body region
    T14.9  Injury, unspecified
T15-T19  Effects of foreign body entering through natural orifice
  T15  Foreign body on external eye
    T15.0  Foreign body in cornea
    T15.1  Foreign body in conjunctival sac
    T15.8  Foreign body in other and multiple parts of external eye
    T15.9  Foreign body on external eye, part unspecified
  T16  Foreign body in ear
  T17  Foreign body in respiratory tract
    T17.0  Foreign body in nasal sinus
    T17.1  Foreign body in nostril
    T17.2  Foreign body in pharynx
    T17.3  Foreign body in larynx
    T17.4  Foreign body in trachea
    T17.5  Foreign body in bronchus
    T17.8  Foreign body in other and multiple parts of respiratory tract
    T17.9  Foreign body in respiratory tract, part unspecified
  T18  Foreign body in alimentary tract
    T18.0  Foreign body in mouth
    T18.1  Foreign body in oesophagus
    T18.2  Foreign body in stomach
    T18.3  Foreign body in small intestine
    T18.4  Foreign body in colon
    T18.5  Foreign body in anus and rectum
    T18.8  Foreign body in other and multiple parts of alimentary tract
    T18.9  Foreign body in alimentary tract, part unspecified
  T19  Foreign body in genitourinary tract
    T19.0  Foreign body in urethra
    T19.1  Foreign body in bladder
    T19.2  Foreign body in vulva and vagina
    T19.3  Foreign body in uterus [any part]
    T19.8  Foreign body in other and multiple parts of genitourinary tract
    T19.9  Foreign body in genitourinary tract, part unspecified
T20-T25  Burns and corrosions of external body surface, specified by site
  T20  Burn and corrosion of head and neck
    T20.0  Burn of unspecified degree of head and neck
    T20.1  Burn of first degree of head and neck
    T20.2  Burn of second degree of head and neck
    T20.3  Burn of third degree of head and neck
    T20.4  Corrosion of unspecified degree of head and neck
    T20.5  Corrosion of first degree of head and neck
    T20.6  Corrosion of second degree of head and neck
    T20.7  Corrosion of third degree of head and neck
  T21  Burn and corrosion of trunk
    T21.0  Burn of unspecified degree of trunk
    T21.1  Burn of first degree of trunk
    T21.2  Burn of second degree of trunk
    T21.3  Burn of third degree of trunk
    T21.4  Corrosion of unspecified degree of trunk
    T21.5  Corrosion of first degree of trunk
    T21.6  Corrosion of second degree of trunk
    T21.7  Corrosion of third degree of trunk
  T22  Burn and corrosion of shoulder and upper limb, except wrist and hand
    T22.0  Burn of unspecified degree of shoulder and upper limb, except wrist and hand
    T22.1  Burn of first degree of shoulder and upper limb, except wrist and hand
    T22.2  Burn of second degree of shoulder and upper limb, except wrist and hand
    T22.3  Burn of third degree of shoulder and upper limb, except wrist and hand
    T22.4  Corrosion of unspecified degree of shoulder and upper limb, except wrist and hand
    T22.5  Corrosion of first degree of shoulder and upper limb, except wrist and hand
    T22.6  Corrosion of second degree of shoulder and upper limb, except wrist and hand
    T22.7  Corrosion of third degree of shoulder and upper limb, except wrist and hand
  T23  Burn and corrosion of wrist and hand
    T23.0  Burn of unspecified degree of wrist and hand
    T23.1  Burn of first degree of wrist and hand
    T23.2  Burn of second degree of wrist and hand
    T23.3  Burn of third degree of wrist and hand
    T23.4  Corrosion of unspecified degree of wrist and hand
    T23.5  Corrosion of first degree of wrist and hand
    T23.6  Corrosion of second degree of wrist and hand
    T23.7  Corrosion of third degree of wrist and hand
  T24  Burn and corrosion of hip and lower limb, except ankle and foot
    T24.0  Burn of unspecified degree of hip and lower limb, except ankle and foot
    T24.1  Burn of first degree of hip and lower limb, except ankle and foot
    T24.2  Burn of second degree of hip and lower limb, except ankle and foot
    T24.3  Burn of third degree of hip and lower limb, except ankle and foot
    T24.4  Corrosion of unspecified degree of hip and lower limb, except ankle and foot
    T24.5  Corrosion of first degree of hip and lower limb, except ankle and foot
    T24.6  Corrosion of second degree of hip and lower limb, except ankle and foot
    T24.7  Corrosion of third degree of hip and lower limb, except ankle and foot
  T25  Burn and corrosion of ankle and foot
    T25.0  Burn of unspecified degree of ankle and foot
    T25.1  Burn of first degree of ankle and foot
    T25.2  Burn of second degree of ankle and foot
    T25.3  Burn of third degree of ankle and foot
    T25.4  Corrosion of unspecified degree of ankle and foot
    T25.5  Corrosion of first degree of ankle and foot
    T25.6  Corrosion of second degree of ankle and foot
    T25.7  Corrosion of third degree of ankle and foot
T26-T28  Burns and corrosions confined to eye and internal organs
  T26  Burn and corrosion confined to eye and adnexa
    T26.0  Burn of eyelid and periocular area
    T26.1  Burn of cornea and conjunctival sac
    T26.2  Burn with resulting rupture and destruction of eyeball
    T26.3  Burn of other parts of eye and adnexa
    T26.4  Burn of eye and adnexa, part unspecified
    T26.5  Corrosion of eyelid and periocular area
    T26.6  Corrosion of cornea and conjunctival sac
    T26.7  Corrosion with resulting rupture and destruction of eyeball
    T26.8  Corrosion of other parts of eye and adnexa
    T26.9  Corrosion of eye and adnexa, part unspecified
  T27  Burn and corrosion of respiratory tract
    T27.0  Burn of larynx and trachea
    T27.1  Burn involving larynx and trachea with lung
    T27.2  Burn of other parts of respiratory tract
    T27.3  Burn of respiratory tract, part unspecified
    T27.4  Corrosion of larynx and trachea
    T27.5  Corrosion involving larynx and trachea with lung
    T27.6  Corrosion of other parts of respiratory tract
    T27.7  Corrosion of respiratory tract, part unspecified
  T28  Burn and corrosion of other internal organs
    T28.0  Burn of mouth and pharynx
    T28.1  Burn of oesophagus
    T28.2  Burn of other parts of alimentary tract
    T28.3  Burn of internal genitourinary organs
    T28.4  Burn of other and unspecified internal organs
    T28.5  Corrosion of mouth and pharynx
    T28.6  Corrosion of oesophagus
    T28.7  Corrosion of other parts of alimentary tract
    T28.8  Corrosion of internal genitourinary organs
    T28.9  Corrosion of other and unspecified internal organs
T29-T32  Burns and corrosions of multiple and unspecified body regions
  T29  Burns and corrosions of multiple body regions
    T29.0  Burns of multiple regions, unspecified degree
    T29.1  Burns of multiple regions, no more than first-degree burns mentioned
    T29.2  Burns of multiple regions, no more than second-degree burns mentioned
    T29.3  Burns of multiple regions, at least one burn of third degree mentioned
    T29.4  Corrosions of multiple regions, unspecified degree
    T29.5  Corrosions of multiple regions, no more than first-degree corrosions mentioned
    T29.6  Corrosions of multiple regions, no more than second-degree corrosions mentioned
    T29.7  Corrosions of multiple regions, at least one corrosion of third degree mentioned
  T30  Burn and corrosion, body region unspecified
    T30.0  Burn of unspecified body region, unspecified degree
    T30.1  Burn of first degree, body region unspecified
    T30.2  Burn of second degree, body region unspecified
    T30.3  Burn of third degree, body region unspecified
    T30.4  Corrosion of unspecified body region, unspecified degree
    T30.5  Corrosion of first degree, body region unspecified
    T30.6  Corrosion of second degree, body region unspecified
    T30.7  Corrosion of third degree, body region unspecified
  T31  Burns classified according to extent of body surface involved
    T31.0  Burns involving less than 10% of body surface
    T31.1  Burns involving 10-19% of body surface
    T31.2  Burns involving 20-29% of body surface
    T31.3  Burns involving 30-39% of body surface
    T31.4  Burns involving 40-49% of body surface
    T31.5  Burns involving 50-59% of body surface
    T31.6  Burns involving 60-69% of body surface
    T31.7  Burns involving 70-79% of body surface
    T31.8  Burns involving 80-89% of body surface
    T31.9  Burns involving 90% or more of body surface
  T32  Corrosions classified according to extent of body surface involved
    T32.0  Corrosions involving less than 10% of body surface
    T32.1  Corrosions involving 10-19% of body surface
    T32.2  Corrosions involving 20-29% of body surface
    T32.3  Corrosions involving 30-39% of body surface
    T32.4  Corrosions involving 40-49% of body surface
    T32.5  Corrosions involving 50-59% of body surface
    T32.6  Corrosions involving 60-69% of body surface
    T32.7  Corrosions involving 70-79% of body surface
    T32.8  Corrosions involving 80-89% of body surface
    T32.9  Corrosions involving 90% or more of body surface
T33-T35  Frostbite
  T33  Superficial frostbite
    T33.0  Superficial frostbite of head
    T33.1  Superficial frostbite of neck
    T33.2  Superficial frostbite of thorax
    T33.3  Superficial frostbite of abdominal wall, lower back and pelvis
    T33.4  Superficial frostbite of arm
    T33.5  Superficial frostbite of wrist and hand
    T33.6  Superficial frostbite of hip and thigh
    T33.7  Superficial frostbite of knee and lower leg
    T33.8  Superficial frostbite of ankle and foot
    T33.9  Superficial frostbite of other and unspecified sites
  T34  Frostbite with tissue necrosis
    T34.0  Frostbite with tissue necrosis of head
    T34.1  Frostbite with tissue necrosis of neck
    T34.2  Frostbite with tissue necrosis of thorax
    T34.3  Frostbite with tissue necrosis of abdominal wall, lower back and pelvis
    T34.4  Frostbite with tissue necrosis of arm
    T34.5  Frostbite with tissue necrosis of wrist and hand
    T34.6  Frostbite with tissue necrosis of hip and thigh
    T34.7  Frostbite with tissue necrosis of knee and lower leg
    T34.8  Frostbite with tissue necrosis of ankle and foot
    T34.9  Frostbite with tissue necrosis of other and unspecified sites
  T35  Frostbite involving multiple body regions and unspecified frostbite
    T35.0  Superficial frostbite involving multiple body regions
    T35.1  Frostbite with tissue necrosis involving multiple body regions
    T35.2  Unspecified frostbite of head and neck
    T35.3  Unspecified frostbite of thorax, abdomen, lower back and pelvis
    T35.4  Unspecified frostbite of upper limb
    T35.5  Unspecified frostbite of lower limb
    T35.6  Unspecified frostbite involving multiple body regions
    T35.7  Unspecified frostbite of unspecified site
T36-T50  Poisoning by drugs, medicaments and biological substances
  T36  Poisoning by systemic antibiotics
    T36.0  Poisoning: Penicillins
    T36.1  Poisoning: Cefalosporins and other beta-lactam antibiotics
    T36.2  Poisoning: Chloramphenicol group
    T36.3  Poisoning: Macrolides
    T36.4  Poisoning: Tetracyclines
    T36.5  Poisoning: Aminoglycosides
    T36.6  Poisoning: Rifamycins
    T36.7  Poisoning: Antifungal antibiotics, systemically used
    T36.8  Poisoning: Other systemic antibiotics
    T36.9  Poisoning: Systemic antibiotic, unspecified
  T37  Poisoning by other systemic anti-infectives and antiparasitics
    T37.0  Poisoning: Sulfonamides
    T37.1  Poisoning: Antimycobacterial drugs
    T37.2  Poisoning: Antimalarials and drugs acting on other blood protozoa
    T37.3  Poisoning: Other antiprotozoal drugs
    T37.4  Poisoning: Anthelminthics
    T37.5  Poisoning: Antiviral drugs
    T37.8  Poisoning: Other specified systemic anti-infectives and antiparasitics
    T37.9  Poisoning: Systemic anti-infective and antiparasitic, unspecified
  T38  Poisoning by hormones and their synthetic substitutes and antagonists, not elsewhere classified
    T38.0  Poisoning: Glucocorticoids and synthetic analogues
    T38.1  Poisoning: Thyroid hormones and substitutes
    T38.2  Poisoning: Antithyroid drugs
    T38.3  Poisoning: Insulin and oral hypoglycaemic [antidiabetic] drugs
    T38.4  Poisoning: Oral contraceptives
    T38.5  Poisoning: Other estrogens and progestogens
    T38.6  Poisoning: Antigonadotrophins, antiestrogens, antiandrogens, not elsewhere classified
    T38.7  Poisoning: Androgens and anabolic congeners
    T38.8  Poisoning: Other and unspecified hormones and their synthetic substitutes
    T38.9  Poisoning: Other and unspecified hormone antagonists
  T39  Poisoning by nonopioid analgesics, antipyretics and antirheumatics
    T39.0  Poisoning: Salicylates
    T39.1  Poisoning: 4-Aminophenol derivatives
    T39.2  Poisoning: Pyrazolone derivatives
    T39.3  Poisoning: Other nonsteroidal anti-inflammatory drugs [NSAID]
    T39.4  Poisoning: Antirheumatics, not elsewhere classified
    T39.8  Poisoning: Other nonopioid analgesics and antipyretics, not elsewhere classified
    T39.9  Poisoning: Nonopioid analgesic, antipyretic and antirheumatic, unspecified
  T40  Poisoning by narcotics and psychodysleptics [hallucinogens]
    T40.0  Poisoning: Opium
    T40.1  Poisoning: Heroin
    T40.2  Poisoning: Other opioids
    T40.3  Poisoning: Methadone
    T40.4  Poisoning: Other synthetic narcotics
    T40.5  Poisoning: Cocaine
    T40.6  Poisoning: Other and unspecified narcotics
    T40.7  Poisoning: Cannabis (derivatives)
    T40.8  Poisoning: Lysergide [LSD]
    T40.9  Poisoning: Other and unspecified psychodysleptics [hallucinogens]
  T41  Poisoning by anaesthetics and therapeutic gases
    T41.0  Poisoning: Inhaled anaesthetics
    T41.1  Poisoning: Intravenous anaesthetics
    T41.2  Poisoning: Other and unspecified general anaesthetics
    T41.3  Poisoning: Local anaesthetics
    T41.4  Poisoning: Anaesthetic, unspecified
    T41.5  Poisoning: Therapeutic gases
  T42  Poisoning by antiepileptic, sedative-hypnotic and antiparkinsonism drugs
    T42.0  Poisoning: Hydantoin derivatives
    T42.1  Poisoning: Iminostilbenes
    T42.2  Poisoning: Succinimides and oxazolidinediones
    T42.3  Poisoning: Barbiturates
    T42.4  Poisoning: Benzodiazepines
    T42.5  Poisoning: Mixed antiepileptics, not elsewhere classified
    T42.6  Poisoning: Other antiepileptic and sedative-hypnotic drugs
    T42.7  Poisoning: Antiepileptic and sedative-hypnotic drugs, unspecified
    T42.8  Poisoning: Antiparkinsonism drugs and other central muscle-tone depressants
  T43  Poisoning by psychotropic drugs, not elsewhere classified
    T43.0  Poisoning: Tricyclic and tetracyclic antidepressants
    T43.1  Poisoning: Monoamine-oxidase-inhibitor antidepressants
    T43.2  Poisoning: Other and unspecified antidepressants
    T43.3  Poisoning: Phenothiazine antipsychotics and neuroleptics
    T43.4  Poisoning: Butyrophenone and thioxanthene neuroleptics
    T43.5  Poisoning: Other and unspecified antipsychotics and neuroleptics
    T43.6  Poisoning: Psychostimulants with abuse potential
    T43.8  Poisoning: Other psychotropic drugs, not elsewhere classified
    T43.9  Poisoning: Psychotropic drug, unspecified
  T44  Poisoning by drugs primarily affecting the autonomic nervous system
    T44.0  Poisoning: Anticholinesterase agents
    T44.1  Poisoning: Other parasympathomimetics [cholinergics]
    T44.2  Poisoning: Ganglionic blocking drugs, not elsewhere classified
    T44.3  Poisoning: Other parasympatholytics [anticholinergics and antimuscarinics] and spasmolytics, not elsewhere classified
    T44.4  Poisoning: Predominantly alpha-adrenoreceptor agonists, not elsewhere classified
    T44.5  Poisoning: Predominantly beta-adrenoreceptor agonists, not elsewhere classified
    T44.6  Poisoning: Alpha-adrenoreceptor antagonists, not elsewhere classified
    T44.7  Poisoning: Beta-adrenoreceptor antagonists, not elsewhere classified
    T44.8  Poisoning: Centrally acting and adrenergic-neuron-blocking agents, not elsewhere classified
    T44.9  Poisoning: Other and unspecified drugs primarily affecting the autonomic nervous system
  T45  Poisoning by primarily systemic and haematological agents, not elsewhere classified
    T45.0  Poisoning: Antiallergic and antiemetic drugs
    T45.1  Poisoning: Antineoplastic and immunosuppressive drugs
    T45.2  Poisoning: Vitamins, not elsewhere classified
    T45.3  Poisoning: Enzymes, not elsewhere classified
    T45.4  Poisoning: Iron and its compounds
    T45.5  Poisoning: Anticoagulants
    T45.6  Poisoning: Fibrinolysis-affecting drugs
    T45.7  Poisoning: Anticoagulant antagonists, vitamin K and other coagulants
    T45.8  Poisoning: Other primarily systemic and haematological agents
    T45.9  Poisoning: Primarily systemic and haematological agent, unspecified
  T46  Poisoning by agents primarily affecting the cardiovascular system
    T46.0  Poisoning: Cardiac-stimulant glycosides and drugs of similar action
    T46.1  Poisoning: Calcium-channel blockers
    T46.2  Poisoning: Other antidysrhythmic drugs, not elsewhere classified
    T46.3  Poisoning: Coronary vasodilators, not elsewhere classified
    T46.4  Poisoning: Angiotensin-converting-enzyme inhibitors
    T46.5  Poisoning: Other antihypertensive drugs, not elsewhere classified
    T46.6  Poisoning: Antihyperlipidaemic and antiarteriosclerotic drugs
    T46.7  Poisoning: Peripheral vasodilators
    T46.8  Poisoning: Antivaricose drugs, including sclerosing agents
    T46.9  Poisoning: Other and unspecified agents primarily affecting the cardiovascular system
  T47  Poisoning by agents primarily affecting the gastrointestinal system
    T47.0  Poisoning: Histamine H2-receptor antagonists
    T47.1  Poisoning: Other antacids and anti-gastric-secretion drugs
    T47.2  Poisoning: Stimulant laxatives
    T47.3  Poisoning: Saline and osmotic laxatives
    T47.4  Poisoning: Other laxatives
    T47.5  Poisoning: Digestants
    T47.6  Poisoning: Antidiarrhoeal drugs
    T47.7  Poisoning: Emetics
    T47.8  Poisoning: Other agents primarily affecting the gastrointestinal system
    T47.9  Poisoning: Agent primarily affecting the gastrointestinal system, unspecified
  T48  Poisoning by agents primarily acting on smooth and skeletal muscles and the respiratory system
    T48.0  Poisoning: Oxytocic drugs
    T48.1  Poisoning: Skeletal muscle relaxants [neuromuscular blocking agents]
    T48.2  Poisoning: Other and unspecified agents primarily acting on muscles
    T48.3  Poisoning: Antitussives
    T48.4  Poisoning: Expectorants
    T48.5  Poisoning: Anti-common-cold drugs
    T48.6  Poisoning: Antiasthmatics, not elsewhere classified
    T48.7  Poisoning: Other and unspecified agents primarily acting on the respiratory system
  T49  Poisoning by topical agents primarily affecting skin and mucous membrane and by ophthalmological, otorhinolaryngological and dental drugs
    T49.0  Poisoning: Local antifungal, anti-infective and anti-inflammatory drugs, not elsewhere classified
    T49.1  Poisoning: Antipruritics
    T49.2  Poisoning: Local astringents and local detergents
    T49.3  Poisoning: Emollients, demulcents and protectants
    T49.4  Poisoning: Keratolytics, keratoplastics and other hair treatment drugs and preparations
    T49.5  Poisoning: Ophthalmological drugs and preparations
    T49.6  Poisoning: Otorhinolaryngological drugs and preparations
    T49.7  Poisoning: Dental drugs, topically applied
    T49.8  Poisoning: Other topical agents
    T49.9  Poisoning: Topical agent, unspecified
  T50  Poisoning by diuretics and other and unspecified drugs, medicaments and biological substances
    T50.0  Poisoning: Mineralocorticoids and their antagonists
    T50.1  Poisoning: Loop [high-ceiling] diuretics
    T50.2  Poisoning: Carbonic-anhydrase inhibitors, benzothiadiazides and other diuretics
    T50.3  Poisoning: Electrolytic, caloric and water-balance agents
    T50.4  Poisoning: Drugs affecting uric acid metabolism
    T50.5  Poisoning: Appetite depressants
    T50.6  Poisoning: Antidotes and chelating agents, not elsewhere classified
    T50.7  Poisoning: Analeptics and opioid receptor antagonists
    T50.8  Poisoning: Diagnostic agents
    T50.9  Poisoning: Other and unspecified drugs, medicaments and biological substances
T51-T65  Toxic effects of substances chiefly nonmedicinal as to source
  T51  Toxic effect of alcohol
    T51.0  Toxic effect: Ethanol
    T51.1  Toxic effect: Methanol
    T51.2  Toxic effect: 2-Propanol
    T51.3  Toxic effect: Fusel oil
    T51.8  Toxic effect: Other alcohols
    T51.9  Toxic effect: Alcohol, unspecified
  T52  Toxic effect of organic solvents
    T52.0  Toxic effect: Petroleum products
    T52.1  Toxic effect: Benzene
    T52.2  Toxic effect: Homologues of benzene
    T52.3  Toxic effect: Glycols
    T52.4  Toxic effect: Ketones
    T52.8  Toxic effect: Other organic solvents
    T52.9  Toxic effect: Organic solvent, unspecified
  T53  Toxic effect of halogen derivatives of aliphatic and aromatic hydrocarbons
    T53.0  Toxic effect: Carbon tetrachloride
    T53.1  Toxic effect: Chloroform
    T53.2  Toxic effect: Trichloroethylene
    T53.3  Toxic effect: Tetrachloroethylene
    T53.4  Toxic effect: Dichloromethane
    T53.5  Toxic effect: Chlorofluorocarbons
    T53.6  Toxic effect: Other halogen derivatives of aliphatic hydrocarbons
    T53.7  Toxic effect: Other halogen derivatives of aromatic hydrocarbons
    T53.9  Toxic effect: Halogen derivative of aliphatic and aromatic hydrocarbons, unspecified
  T54  Toxic effect of corrosive substances
    T54.0  Toxic effect: Phenol and phenol homologues
    T54.1  Toxic effect: Other corrosive organic compounds
    T54.2  Toxic effect: Corrosive acids and acid-like substances
    T54.3  Toxic effect: Corrosive alkalis and alkali-like substances
    T54.9  Toxic effect: Corrosive substance, unspecified
  T55  Toxic effect of soaps and detergents
  T56  Toxic effect of metals
    T56.0  Toxic effect: Lead and its compounds
    T56.1  Toxic effect: Mercury and its compounds
    T56.2  Toxic effect: Chromium and its compounds
    T56.3  Toxic effect: Cadmium and its compounds
    T56.4  Toxic effect: Copper and its compounds
    T56.5  Toxic effect: Zinc and its compounds
    T56.6  Toxic effect: Tin and its compounds
    T56.7  Toxic effect: Beryllium and its compounds
    T56.8  Toxic effect: Other metals
    T56.9  Toxic effect: Metal, unspecified
  T57  Toxic effect of other inorganic substances
    T57.0  Toxic effect: Arsenic and its compounds
    T57.1  Toxic effect: Phosphorus and its compounds
    T57.2  Toxic effect: Manganese and its compounds
    T57.3  Toxic effect: Hydrogen cyanide
    T57.8  Toxic effect: Other specified inorganic substances
    T57.9  Toxic effect: Inorganic substance, unspecified
  T58  Toxic effect of carbon monoxide
  T59  Toxic effect of other gases, fumes and vapours
    T59.0  Toxic effect: Nitrogen oxides
    T59.1  Toxic effect: Sulfur dioxide
    T59.2  Toxic effect: Formaldehyde
    T59.3  Toxic effect: Lacrimogenic gas
    T59.4  Toxic effect: Chlorine gas
    T59.5  Toxic effect: Fluorine gas and hydrogen fluoride
    T59.6  Toxic effect: Hydrogen sulfide
    T59.7  Toxic effect: Carbon dioxide
    T59.8  Toxic effect: Other specified gases, fumes and vapours
    T59.9  Toxic effect: Gases, fumes and vapours, unspecified
  T60  Toxic effect of pesticides
    T60.0  Toxic effect: Organophosphate and carbamate insecticides
    T60.1  Toxic effect: Halogenated insecticides
    T60.2  Toxic effect: Other insecticides
    T60.3  Toxic effect: Herbicides and fungicides
    T60.4  Toxic effect: Rodenticides
    T60.8  Toxic effect: Other pesticides
    T60.9  Toxic effect: Pesticide, unspecified
  T61  Toxic effect of noxious substances eaten as seafood
    T61.0  Toxic effect: Ciguatera fish poisoning
    T61.1  Toxic effect: Scombroid fish poisoning
    T61.2  Toxic effect: Other fish and shellfish poisoning
    T61.8  Toxic effect: Toxic effect of other seafoods
    T61.9  Toxic effect: Toxic effect of unspecified seafood
  T62  Toxic effect of other noxious substances eaten as food
    T62.0  Toxic effect: Ingested mushrooms
    T62.1  Toxic effect: Ingested berries
    T62.2  Toxic effect: Other ingested (parts of) plant(s)
    T62.8  Toxic effect: Other specified noxious substances eaten as food
    T62.9  Toxic effect: Noxious substance eaten as food, unspecified
  T63  Toxic effect of contact with venomous animals
    T63.0  Toxic effect: Snake venom
    T63.1  Toxic effect: Venom of other reptiles
    T63.2  Toxic effect: Venom of scorpion
    T63.3  Toxic effect: Venom of spider
    T63.4  Toxic effect: Venom of other arthropods
    T63.5  Toxic effect: Toxic effect of contact with fish
    T63.6  Toxic effect: Toxic effect of contact with other marine animals
    T63.8  Toxic effect: Toxic effect of contact with other venomous animals
    T63.9  Toxic effect: Toxic effect of contact with unspecified venomous animal
  T64  Toxic effect of aflatoxin and other mycotoxin food contaminants
  T65  Toxic effect of other and unspecified substances
    T65.0  Toxic effect: Cyanides
    T65.1  Toxic effect: Strychnine and its salts
    T65.2  Toxic effect: Tobacco and nicotine
    T65.3  Toxic effect: Nitroderivatives and aminoderivatives of benzene and its homologues
    T65.4  Toxic effect: Carbon disulfide
    T65.5  Toxic effect: Nitroglycerin and other nitric acids and esters
    T65.6  Toxic effect: Paints and dyes, not elsewhere classified
    T65.8  Toxic effect: Toxic effect of other specified substances
    T65.9  Toxic effect: Toxic effect of unspecified substance
T66-T78  Other and unspecified effects of external causes
  T66  Unspecified effects of radiation
  T67  Effects of heat and light
    T67.0  Heatstroke and sunstroke
    T67.1  Heat syncope
    T67.2  Heat cramp
    T67.3  Heat exhaustion, anhydrotic
    T67.4  Heat exhaustion due to salt depletion
    T67.5  Heat exhaustion, unspecified
    T67.6  Heat fatigue, transient
    T67.7  Heat oedema
    T67.8  Other effects of heat and light
    T67.9  Effect of heat and light, unspecified
  T68  Hypothermia
  T69  Other effects of reduced temperature
    T69.0  Immersion hand and foot
    T69.1  Chilblains
    T69.8  Other specified effects of reduced temperature
    T69.9  Effect of reduced temperature, unspecified
  T70  Effects of air pressure and water pressure
    T70.0  Otitic barotrauma
    T70.1  Sinus barotrauma
    T70.2  Other and unspecified effects of high altitude
    T70.3  Caisson disease [decompression sickness]
    T70.4  Effects of high-pressure fluids
    T70.8  Other effects of air pressure and water pressure
    T70.9  Effect of air pressure and water pressure, unspecified
  T71  Asphyxiation
  T73  Effects of other deprivation
    T73.0  Effects of hunger
    T73.1  Effects of thirst
    T73.2  Exhaustion due to exposure
    T73.3  Exhaustion due to excessive exertion
    T73.8  Other effects of deprivation
    T73.9  Effect of deprivation, unspecified
  T74  Maltreatment syndromes
    T74.0  Neglect or abandonment
    T74.1  Physical abuse
    T74.2  Sexual abuse
    T74.3  Psychological abuse
    T74.8  Other maltreatment syndromes
    T74.9  Maltreatment syndrome, unspecified
  T75  Effects of other external causes
    T75.0  Effects of lightning
    T75.1  Drowning and nonfatal submersion
    T75.2  Effects of vibration
    T75.3  Motion sickness
    T75.4  Effects of electric current
    T75.8  Other specified effects of external causes
  T78  Adverse effects, not elsewhere classified
    T78.0  Anaphylactic shock due to adverse food reaction
    T78.1  Other adverse food reactions, not elsewhere classified
    T78.2  Anaphylactic shock, unspecified
    T78.3  Angioneurotic oedema
    T78.4  Allergy, unspecified
    T78.8  Other adverse effects, not elsewhere classified
    T78.9  Adverse effect, unspecified
T79-T79  Certain early complications of trauma
  T79  Certain early complications of trauma, not elsewhere classified
    T79.0  Air embolism (traumatic)
    T79.1  Fat embolism (traumatic)
    T79.2  Traumatic secondary and recurrent haemorrhage
    T79.3  Post-traumatic wound infection, not elsewhere classified
    T79.4  Traumatic shock
    T79.5  Traumatic anuria
    T79.6  Traumatic ischaemia of muscle
    T79.7  Traumatic subcutaneous emphysema
    T79.8  Other early complications of trauma
    T79.9  Unspecified early complication of trauma
T80-T88  Complications of surgical and medical care, not elsewhere classified
  T80  Complications following infusion, transfusion and therapeutic injection
    T80.0  Air embolism following infusion, transfusion and therapeutic injection
    T80.1  Vascular complications following infusion, transfusion and therapeutic injection
    T80.2  Infections following infusion, transfusion and therapeutic injection
    T80.3  ABO incompatibility reaction
    T80.4  Rh incompatibility reaction
    T80.5  Anaphylactic shock due to serum
    T80.6  Other serum reactions
    T80.8  Other complications following infusion, transfusion and therapeutic injection
    T80.9  Unspecified complication following infusion, transfusion and therapeutic injection
  T81  Complications of procedures, not elsewhere classified
    T81.0  Haemorrhage and haematoma complicating a procedure, not elsewhere classified
    T81.1  Shock during or resulting from a procedure, not elsewhere classified
    T81.2  Accidental puncture and laceration during a procedure, not elsewhere classified
    T81.3  Disruption of operation wound, not elsewhere classified
    T81.4  Infection following a procedure, not elsewhere classified
    T81.5  Foreign body accidentally left in body cavity or operation wound following a procedure
    T81.6  Acute reaction to foreign substance accidentally left during a procedure
    T81.7  Vascular complications following a procedure, not elsewhere classified
    T81.8  Other complications of procedures, not elsewhere classified
    T81.9  Unspecified complication of procedure
  T82  Complications of cardiac and vascular prosthetic devices, implants and grafts
    T82.0  Mechanical complication of heart valve prosthesis
    T82.1  Mechanical complication of cardiac electronic device
    T82.2  Mechanical complication of coronary artery bypass and valve grafts
    T82.3  Mechanical complication of other vascular grafts
    T82.4  Mechanical complication of vascular dialysis catheter
    T82.5  Mechanical complication of other cardiac and vascular devices and implants
    T82.6  Infection and inflammatory reaction due to cardiac valve prosthesis
    T82.7  Infection and inflammatory reaction due to other cardiac and vascular devices, implants and grafts
    T82.8  Other specified complications of cardiac and vascular prosthetic devices, implants and grafts
    T82.9  Unspecified complication of cardiac and vascular prosthetic device, implant and graft
  T83  Complications of genitourinary prosthetic devices, implants and grafts
    T83.0  Mechanical complication of urinary (indwelling) catheter
    T83.1  Mechanical complication of other urinary devices and implants
    T83.2  Mechanical complication of graft of urinary organ
    T83.3  Mechanical complication of intrauterine contraceptive device
    T83.4  Mechanical complication of other prosthetic devices, implants and grafts in genital tract
    T83.5  Infection and inflammatory reaction due to prosthetic device, implant and graft in urinary system
